Irgm1: innate immunity interactions
Curated in InnateDB. Organism: Mus musculus.

Irgm1 interacts with Irf8 (physical association; Irgm1 dna). chromatin immunoprecipitation array, macrophage, ascites, PMID 21731497